# PGI2 (made or released through Ptgis)
Organism: Mus musculus

Receptors in cell-cell communication lists:
Ptgir (Prostacyclin receptor): listed by CellChatDB v2; Prostaglandin signalling; non-protein signaling; PMID 34949672, 21508345